Schematic graphical presentation of the major pathway components or proteins significantly regulated in the Neisseria meningitidis (Nm) dprA mutant
Comparative proteomic analysis of Neisseria meningitidis wildtype and dprA null mutant strains links DNA processing to pilus biogenesis. Getachew Tesfaye Beyene, et al. BMC Microbiol. 2017;17:96. PMC5399837, F7

Schematic graphical presentation of the major pathway components or proteins significantly regulated in the Neisseria meningitidis (Nm) dprA mutant. Downregulated proteins are written in black text and upregulated in green. The figure illustrates: the limitation on the nutrient transport of Nm from the outside source possibly imposed by the reduced expression of ABC transporters and the subsequent effect on the Nm metabolism. The enzymes affected within the Nm core metabolism network (glycolysis, TCA cycle and electron transport chain). The less expressed enzymes involved in the production (cytochromes) and detoxification of ROS byproducts of metabolism. Components of the DNA-uptake machinery involved in the internalization of foreign DNA, proteins necessary for the integration of the internalized foreign DNA, DNA damage-repair, and replication, including the proteins required for proper division of the cell that are less expressed in the dprA mutant. IM- inner membrane, OM- outer membrane, Cyc- Cytochrome c, Cyc5- Cytochrome c5

Candidate Homo sapiens genes, from OCR of the figure and alias matching: VCAN, CYCS, TSTD1, RAD51, WDTC1
